methacrylaldehyde (part 18 of 27)
Homo sapiens, Comparative Toxicogenomics Database, MeSH C039175

- [Acrolein co-treated with methacrylaldehyde co-treated with Ozone] results in increased oxidation of POU2F1 mRNA (PMID 32845096)
- [Air Pollutants results in increased abundance of [Acrolein co-treated with methacrylaldehyde co-treated with alpha-pinene co-treated with Ozone]] which results in decreased expression of and results in increased oxidation of POU2F1 mRNA (PMID 32699268)
- [Acrolein co-treated with methacrylaldehyde co-treated with alpha-pinene co-treated with Ozone] results in decreased expression of and results in increased oxidation of PPARG mRNA (PMID 32699268)
- [Air Pollutants results in increased abundance of [Acrolein co-treated with methacrylaldehyde co-treated with alpha-pinene co-treated with Ozone]] which results in decreased expression of and results in increased oxidation of PPARG mRNA (PMID 32699268)
- [Acrolein co-treated with methacrylaldehyde co-treated with alpha-pinene co-treated with Ozone] results in increased oxidation of PPFIA1 mRNA (PMID 32699268)
- [Air Pollutants results in increased abundance of [Acrolein co-treated with methacrylaldehyde co-treated with alpha-pinene co-treated with Ozone]] which results in increased oxidation of PPFIA1 mRNA (PMID 32699268)
- [Acrolein co-treated with methacrylaldehyde co-treated with alpha-pinene co-treated with Ozone] results in decreased expression of PPFIBP1 mRNA (PMID 32699268)
- [Air Pollutants results in increased abundance of [Acrolein co-treated with methacrylaldehyde co-treated with alpha-pinene co-treated with Ozone]] which results in decreased expression of PPFIBP1 mRNA (PMID 32699268)
- [Acrolein co-treated with methacrylaldehyde co-treated with alpha-pinene co-treated with Ozone] results in increased oxidation of PPHLN1 mRNA (PMID 32699268)
- [Air Pollutants results in increased abundance of [Acrolein co-treated with methacrylaldehyde co-treated with alpha-pinene co-treated with Ozone]] which results in increased oxidation of PPHLN1 mRNA (PMID 32699268)
- [Acrolein co-treated with methacrylaldehyde co-treated with alpha-pinene co-treated with Ozone] results in increased oxidation of PPIL1 mRNA (PMID 32699268)
- [Air Pollutants results in increased abundance of [Acrolein co-treated with methacrylaldehyde co-treated with alpha-pinene co-treated with Ozone]] which results in increased oxidation of PPIL1 mRNA (PMID 32699268)
- [Acrolein co-treated with methacrylaldehyde co-treated with alpha-pinene co-treated with Ozone] results in increased expression of PPIL2 mRNA (PMID 32699268)
- [Air Pollutants results in increased abundance of [Acrolein co-treated with methacrylaldehyde co-treated with alpha-pinene co-treated with Ozone]] which results in increased expression of PPIL2 mRNA (PMID 32699268)
- [Acrolein co-treated with methacrylaldehyde co-treated with alpha-pinene co-treated with Ozone] results in decreased expression of and results in increased oxidation of PPIP5K1 mRNA (PMID 32699268)
- [Air Pollutants results in increased abundance of [Acrolein co-treated with methacrylaldehyde co-treated with alpha-pinene co-treated with Ozone]] which results in decreased expression of and results in increased oxidation of PPIP5K1 mRNA (PMID 32699268)
- [Acrolein co-treated with methacrylaldehyde co-treated with alpha-pinene co-treated with Ozone] results in increased oxidation of PPL mRNA (PMID 32699268)
- [Air Pollutants results in increased abundance of [Acrolein co-treated with methacrylaldehyde co-treated with alpha-pinene co-treated with Ozone]] which results in increased oxidation of PPL mRNA (PMID 32699268)
- [Acrolein co-treated with methacrylaldehyde co-treated with alpha-pinene co-treated with Ozone] results in increased oxidation of PPM1B mRNA (PMID 32699268)
- [Air Pollutants results in increased abundance of [Acrolein co-treated with methacrylaldehyde co-treated with alpha-pinene co-treated with Ozone]] which results in increased oxidation of PPM1B mRNA (PMID 32699268)
- [Acrolein co-treated with methacrylaldehyde co-treated with alpha-pinene co-treated with Ozone] results in increased oxidation of PPP1R16A mRNA (PMID 32699268)
- [Acrolein co-treated with methacrylaldehyde co-treated with Ozone] results in increased oxidation of PPP1R16A mRNA (PMID 32845096)
- [Air Pollutants results in increased abundance of [Acrolein co-treated with methacrylaldehyde co-treated with alpha-pinene co-treated with Ozone]] which results in increased oxidation of PPP1R16A mRNA (PMID 32699268)
- [Acrolein co-treated with methacrylaldehyde co-treated with alpha-pinene co-treated with Ozone] results in increased expression of PPP1R9A mRNA (PMID 32699268)
- [Air Pollutants results in increased abundance of [Acrolein co-treated with methacrylaldehyde co-treated with alpha-pinene co-treated with Ozone]] which results in increased expression of PPP1R9A mRNA (PMID 32699268)
- [Acrolein co-treated with methacrylaldehyde co-treated with alpha-pinene co-treated with Ozone] results in increased oxidation of PPP3CA mRNA (PMID 32699268)
- [Air Pollutants results in increased abundance of [Acrolein co-treated with methacrylaldehyde co-treated with alpha-pinene co-treated with Ozone]] which results in increased oxidation of PPP3CA mRNA (PMID 32699268)
- [Acrolein co-treated with methacrylaldehyde co-treated with alpha-pinene co-treated with Ozone] results in increased expression of PPP4C mRNA (PMID 32699268)
- [Air Pollutants results in increased abundance of [Acrolein co-treated with methacrylaldehyde co-treated with alpha-pinene co-treated with Ozone]] which results in increased expression of PPP4C mRNA (PMID 32699268)
- [Acrolein co-treated with methacrylaldehyde co-treated with alpha-pinene co-treated with Ozone] results in increased oxidation of PPP4R1 mRNA (PMID 32699268)
- [Air Pollutants results in increased abundance of [Acrolein co-treated with methacrylaldehyde co-treated with alpha-pinene co-treated with Ozone]] which results in increased oxidation of PPP4R1 mRNA (PMID 32699268)
- [Acrolein co-treated with methacrylaldehyde co-treated with alpha-pinene co-treated with Ozone] results in increased oxidation of PPP4R3B mRNA (PMID 32699268)
- [Air Pollutants results in increased abundance of [Acrolein co-treated with methacrylaldehyde co-treated with alpha-pinene co-treated with Ozone]] which results in increased oxidation of PPP4R3B mRNA (PMID 32699268)
- [Acrolein co-treated with methacrylaldehyde co-treated with alpha-pinene co-treated with Ozone] results in increased oxidation of PPP6R1 mRNA (PMID 32699268)
- [Air Pollutants results in increased abundance of [Acrolein co-treated with methacrylaldehyde co-treated with alpha-pinene co-treated with Ozone]] which results in increased oxidation of PPP6R1 mRNA (PMID 32699268)
- [Acrolein co-treated with methacrylaldehyde co-treated with alpha-pinene co-treated with Ozone] results in increased oxidation of PPP6R3 mRNA (PMID 32699268)
- [Air Pollutants results in increased abundance of [Acrolein co-treated with methacrylaldehyde co-treated with alpha-pinene co-treated with Ozone]] which results in increased oxidation of PPP6R3 mRNA (PMID 32699268)
- [Acrolein co-treated with methacrylaldehyde co-treated with alpha-pinene co-treated with Ozone] results in decreased expression of and results in increased oxidation of PPT1 mRNA (PMID 32699268)
- [Acrolein co-treated with methacrylaldehyde co-treated with Ozone] results in increased oxidation of PPT1 mRNA (PMID 32845096)
- [Air Pollutants results in increased abundance of [Acrolein co-treated with methacrylaldehyde co-treated with alpha-pinene co-treated with Ozone]] which results in decreased expression of and results in increased oxidation of PPT1 mRNA (PMID 32699268)
- [Acrolein co-treated with methacrylaldehyde co-treated with Ozone] results in increased expression of PRDM10 mRNA (PMID 32845096)
- [Acrolein co-treated with methacrylaldehyde co-treated with alpha-pinene co-treated with Ozone] results in increased expression of PRDM15 mRNA (PMID 32699268)
- [Acrolein co-treated with methacrylaldehyde co-treated with Ozone] results in increased expression of PRDM15 mRNA (PMID 32845096)
- [Air Pollutants results in increased abundance of [Acrolein co-treated with methacrylaldehyde co-treated with alpha-pinene co-treated with Ozone]] which results in increased expression of PRDM15 mRNA (PMID 32699268)
- [Acrolein co-treated with methacrylaldehyde co-treated with alpha-pinene co-treated with Ozone] results in increased expression of PRDM2 mRNA (PMID 32699268)
- [Acrolein co-treated with methacrylaldehyde co-treated with Ozone] results in increased expression of PRDM2 mRNA (PMID 32845096)
- [Air Pollutants results in increased abundance of [Acrolein co-treated with methacrylaldehyde co-treated with alpha-pinene co-treated with Ozone]] which results in increased expression of PRDM2 mRNA (PMID 32699268)
- [Acrolein co-treated with methacrylaldehyde co-treated with alpha-pinene co-treated with Ozone] results in increased expression of PREB mRNA (PMID 32699268)
- [Air Pollutants results in increased abundance of [Acrolein co-treated with methacrylaldehyde co-treated with alpha-pinene co-treated with Ozone]] which results in increased expression of PREB mRNA (PMID 32699268)
- [Acrolein co-treated with methacrylaldehyde co-treated with alpha-pinene co-treated with Ozone] results in increased expression of PREPL mRNA (PMID 32699268)
- [Air Pollutants results in increased abundance of [Acrolein co-treated with methacrylaldehyde co-treated with alpha-pinene co-treated with Ozone]] which results in increased expression of PREPL mRNA (PMID 32699268)
- [Acrolein co-treated with methacrylaldehyde co-treated with alpha-pinene co-treated with Ozone] results in decreased expression of PRICKLE1 mRNA (PMID 32699268)
- [Acrolein co-treated with methacrylaldehyde co-treated with Ozone] results in increased expression of PRICKLE1 mRNA (PMID 32845096)
- [Air Pollutants results in increased abundance of [Acrolein co-treated with methacrylaldehyde co-treated with alpha-pinene co-treated with Ozone]] which results in decreased expression of PRICKLE1 mRNA (PMID 32699268)
- [Acrolein co-treated with methacrylaldehyde co-treated with alpha-pinene co-treated with Ozone] results in increased oxidation of PRKAB1 mRNA (PMID 32699268)
- [Air Pollutants results in increased abundance of [Acrolein co-treated with methacrylaldehyde co-treated with alpha-pinene co-treated with Ozone]] which results in increased oxidation of PRKAB1 mRNA (PMID 32699268)
- [Acrolein co-treated with methacrylaldehyde co-treated with alpha-pinene co-treated with Ozone] results in increased expression of PRKAG1 mRNA (PMID 32699268)
- [Air Pollutants results in increased abundance of [Acrolein co-treated with methacrylaldehyde co-treated with alpha-pinene co-treated with Ozone]] which results in increased expression of PRKAG1 mRNA (PMID 32699268)
- [Acrolein co-treated with methacrylaldehyde co-treated with alpha-pinene co-treated with Ozone] results in decreased expression of and results in increased oxidation of PRKAR1A mRNA (PMID 32699268)
- [Air Pollutants results in increased abundance of [Acrolein co-treated with methacrylaldehyde co-treated with alpha-pinene co-treated with Ozone]] which results in decreased expression of and results in increased oxidation of PRKAR1A mRNA (PMID 32699268)
- [Acrolein co-treated with methacrylaldehyde co-treated with alpha-pinene co-treated with Ozone] results in increased oxidation of PRKAR2A mRNA (PMID 32699268)
- [Air Pollutants results in increased abundance of [Acrolein co-treated with methacrylaldehyde co-treated with alpha-pinene co-treated with Ozone]] which results in increased oxidation of PRKAR2A mRNA (PMID 32699268)
- [Acrolein co-treated with methacrylaldehyde co-treated with alpha-pinene co-treated with Ozone] results in increased expression of PRKCSH mRNA (PMID 32699268)
- [Air Pollutants results in increased abundance of [Acrolein co-treated with methacrylaldehyde co-treated with alpha-pinene co-treated with Ozone]] which results in increased expression of PRKCSH mRNA (PMID 32699268)
- [Acrolein co-treated with methacrylaldehyde co-treated with alpha-pinene co-treated with Ozone] results in increased oxidation of PRKDC mRNA (PMID 32699268)
- [Air Pollutants results in increased abundance of [Acrolein co-treated with methacrylaldehyde co-treated with alpha-pinene co-treated with Ozone]] which results in increased oxidation of PRKDC mRNA (PMID 32699268)
- [Acrolein co-treated with methacrylaldehyde co-treated with alpha-pinene co-treated with Ozone] results in increased oxidation of PRMT5 mRNA (PMID 32699268)
- [Air Pollutants results in increased abundance of [Acrolein co-treated with methacrylaldehyde co-treated with alpha-pinene co-treated with Ozone]] which results in increased oxidation of PRMT5 mRNA (PMID 32699268)
- [Acrolein co-treated with methacrylaldehyde co-treated with alpha-pinene co-treated with Ozone] results in increased oxidation of PROCR mRNA (PMID 32699268)
- [Air Pollutants results in increased abundance of [Acrolein co-treated with methacrylaldehyde co-treated with alpha-pinene co-treated with Ozone]] which results in increased oxidation of PROCR mRNA (PMID 32699268)
- [Acrolein co-treated with methacrylaldehyde co-treated with alpha-pinene co-treated with Ozone] results in increased oxidation of PRORP mRNA (PMID 32699268)
- [Air Pollutants results in increased abundance of [Acrolein co-treated with methacrylaldehyde co-treated with alpha-pinene co-treated with Ozone]] which results in increased oxidation of PRORP mRNA (PMID 32699268)
- [Acrolein co-treated with methacrylaldehyde co-treated with alpha-pinene co-treated with Ozone] results in increased oxidation of PROS1 mRNA (PMID 32699268)
- [Air Pollutants results in increased abundance of [Acrolein co-treated with methacrylaldehyde co-treated with alpha-pinene co-treated with Ozone]] which results in increased oxidation of PROS1 mRNA (PMID 32699268)
- [Acrolein co-treated with methacrylaldehyde co-treated with alpha-pinene co-treated with Ozone] results in increased expression of PROSER2 mRNA (PMID 32699268)
- [Air Pollutants results in increased abundance of [Acrolein co-treated with methacrylaldehyde co-treated with alpha-pinene co-treated with Ozone]] which results in increased expression of PROSER2 mRNA (PMID 32699268)
- [Acrolein co-treated with methacrylaldehyde co-treated with alpha-pinene co-treated with Ozone] results in increased oxidation of PRPF39 mRNA (PMID 32699268)
- [Air Pollutants results in increased abundance of [Acrolein co-treated with methacrylaldehyde co-treated with alpha-pinene co-treated with Ozone]] which results in increased oxidation of PRPF39 mRNA (PMID 32699268)
- [Acrolein co-treated with methacrylaldehyde co-treated with alpha-pinene co-treated with Ozone] results in increased oxidation of PRPS2 mRNA (PMID 32699268)
- [Air Pollutants results in increased abundance of [Acrolein co-treated with methacrylaldehyde co-treated with alpha-pinene co-treated with Ozone]] which results in increased oxidation of PRPS2 mRNA (PMID 32699268)
- [Acrolein co-treated with methacrylaldehyde co-treated with alpha-pinene co-treated with Ozone] results in increased oxidation of PRPSAP1 mRNA (PMID 32699268)
- [Air Pollutants results in increased abundance of [Acrolein co-treated with methacrylaldehyde co-treated with alpha-pinene co-treated with Ozone]] which results in increased oxidation of PRPSAP1 mRNA (PMID 32699268)
- [Acrolein co-treated with methacrylaldehyde co-treated with Ozone] results in increased expression of PRR12 mRNA (PMID 32845096)
- [Acrolein co-treated with methacrylaldehyde co-treated with alpha-pinene co-treated with Ozone] results in decreased expression of and results in increased oxidation of PRR13 mRNA (PMID 32699268)
- [Acrolein co-treated with methacrylaldehyde co-treated with Ozone] results in decreased expression of PRR13 mRNA (PMID 32845096)
- [Air Pollutants results in increased abundance of [Acrolein co-treated with methacrylaldehyde co-treated with alpha-pinene co-treated with Ozone]] which results in decreased expression of and results in increased oxidation of PRR13 mRNA (PMID 32699268)
- [Acrolein co-treated with methacrylaldehyde co-treated with alpha-pinene co-treated with Ozone] results in increased expression of and results in increased oxidation of PRR5L mRNA (PMID 32699268)
- [Air Pollutants results in increased abundance of [Acrolein co-treated with methacrylaldehyde co-treated with alpha-pinene co-treated with Ozone]] which results in increased expression of and results in increased oxidation of PRR5L mRNA (PMID 32699268)
- [Acrolein co-treated with methacrylaldehyde co-treated with alpha-pinene co-treated with Ozone] results in increased oxidation of PRRC2C mRNA (PMID 32699268)
- [Acrolein co-treated with methacrylaldehyde co-treated with Ozone] results in increased oxidation of PRRC2C mRNA (PMID 32845096)
- [Air Pollutants results in increased abundance of [Acrolein co-treated with methacrylaldehyde co-treated with alpha-pinene co-treated with Ozone]] which results in increased oxidation of PRRC2C mRNA (PMID 32699268)
- [Acrolein co-treated with methacrylaldehyde co-treated with alpha-pinene co-treated with Ozone] results in increased oxidation of PRXL2A mRNA (PMID 32699268)
- [Air Pollutants results in increased abundance of [Acrolein co-treated with methacrylaldehyde co-treated with alpha-pinene co-treated with Ozone]] which results in increased oxidation of PRXL2A mRNA (PMID 32699268)
- [Acrolein co-treated with methacrylaldehyde co-treated with alpha-pinene co-treated with Ozone] results in decreased expression of and results in increased oxidation of PRXL2B mRNA (PMID 32699268)
- [Air Pollutants results in increased abundance of [Acrolein co-treated with methacrylaldehyde co-treated with alpha-pinene co-treated with Ozone]] which results in decreased expression of and results in increased oxidation of PRXL2B mRNA (PMID 32699268)
- [Acrolein co-treated with methacrylaldehyde co-treated with alpha-pinene co-treated with Ozone] results in increased oxidation of PSMA3 mRNA (PMID 32699268)
- [Acrolein co-treated with methacrylaldehyde co-treated with Ozone] results in increased oxidation of PSMA3 mRNA (PMID 32845096)
- [Air Pollutants results in increased abundance of [Acrolein co-treated with methacrylaldehyde co-treated with alpha-pinene co-treated with Ozone]] which results in increased oxidation of PSMA3 mRNA (PMID 32699268)
- [Acrolein co-treated with methacrylaldehyde co-treated with alpha-pinene co-treated with Ozone] results in increased oxidation of PSMA5 mRNA (PMID 32699268)
- [Acrolein co-treated with methacrylaldehyde co-treated with Ozone] results in increased oxidation of PSMA5 mRNA (PMID 32845096)
- [Air Pollutants results in increased abundance of [Acrolein co-treated with methacrylaldehyde co-treated with alpha-pinene co-treated with Ozone]] which results in increased oxidation of PSMA5 mRNA (PMID 32699268)
- [Acrolein co-treated with methacrylaldehyde co-treated with alpha-pinene co-treated with Ozone] results in increased expression of PSMA7 mRNA (PMID 32699268)
- [Air Pollutants results in increased abundance of [Acrolein co-treated with methacrylaldehyde co-treated with alpha-pinene co-treated with Ozone]] which results in increased expression of PSMA7 mRNA (PMID 32699268)
- [Acrolein co-treated with methacrylaldehyde co-treated with alpha-pinene co-treated with Ozone] results in increased oxidation of PSMC6 mRNA (PMID 32699268)
- [Air Pollutants results in increased abundance of [Acrolein co-treated with methacrylaldehyde co-treated with alpha-pinene co-treated with Ozone]] which results in increased oxidation of PSMC6 mRNA (PMID 32699268)
- [Acrolein co-treated with methacrylaldehyde co-treated with alpha-pinene co-treated with Ozone] results in increased oxidation of PSMD1 mRNA (PMID 32699268)
- [Air Pollutants results in increased abundance of [Acrolein co-treated with methacrylaldehyde co-treated with alpha-pinene co-treated with Ozone]] which results in increased oxidation of PSMD1 mRNA (PMID 32699268)
- [Acrolein co-treated with methacrylaldehyde co-treated with alpha-pinene co-treated with Ozone] results in decreased expression of PSMD11 mRNA (PMID 32699268)
- [Air Pollutants results in increased abundance of [Acrolein co-treated with methacrylaldehyde co-treated with alpha-pinene co-treated with Ozone]] which results in decreased expression of PSMD11 mRNA (PMID 32699268)
- [Acrolein co-treated with methacrylaldehyde co-treated with Ozone] results in decreased expression of PSMD2 mRNA (PMID 32845096)
- [Acrolein co-treated with methacrylaldehyde co-treated with alpha-pinene co-treated with Ozone] results in increased expression of PSMD7 mRNA (PMID 32699268)
- [Air Pollutants results in increased abundance of [Acrolein co-treated with methacrylaldehyde co-treated with alpha-pinene co-treated with Ozone]] which results in increased expression of PSMD7 mRNA (PMID 32699268)
- [Acrolein co-treated with methacrylaldehyde co-treated with alpha-pinene co-treated with Ozone] results in increased oxidation of PSME1 mRNA (PMID 32699268)
- [Air Pollutants results in increased abundance of [Acrolein co-treated with methacrylaldehyde co-treated with alpha-pinene co-treated with Ozone]] which results in increased oxidation of PSME1 mRNA (PMID 32699268)
- [Acrolein co-treated with methacrylaldehyde co-treated with alpha-pinene co-treated with Ozone] results in increased expression of PTAFR mRNA (PMID 32699268)
- [Air Pollutants results in increased abundance of [Acrolein co-treated with methacrylaldehyde co-treated with alpha-pinene co-treated with Ozone]] which results in increased expression of PTAFR mRNA (PMID 32699268)
- [Acrolein co-treated with methacrylaldehyde co-treated with Ozone] results in increased oxidation of PTBP1 mRNA (PMID 32845096)
- [Acrolein co-treated with methacrylaldehyde co-treated with alpha-pinene co-treated with Ozone] results in increased oxidation of PTGS1 mRNA (PMID 32699268)
- [Air Pollutants results in increased abundance of [Acrolein co-treated with methacrylaldehyde co-treated with alpha-pinene co-treated with Ozone]] which results in increased oxidation of PTGS1 mRNA (PMID 32699268)
- [Acrolein co-treated with methacrylaldehyde co-treated with alpha-pinene co-treated with Ozone] results in increased expression of PTHLH mRNA (PMID 32699268)
- [Acrolein co-treated with methacrylaldehyde co-treated with Ozone] results in decreased expression of PTHLH mRNA (PMID 32845096)
- [Air Pollutants results in increased abundance of [Acrolein co-treated with methacrylaldehyde co-treated with alpha-pinene co-treated with Ozone]] which results in increased expression of PTHLH mRNA (PMID 32699268)
- [Acrolein co-treated with methacrylaldehyde co-treated with alpha-pinene co-treated with Ozone] results in increased oxidation of PTPA mRNA (PMID 32699268)
- [Air Pollutants results in increased abundance of [Acrolein co-treated with methacrylaldehyde co-treated with alpha-pinene co-treated with Ozone]] which results in increased oxidation of PTPA mRNA (PMID 32699268)
- [Acrolein co-treated with methacrylaldehyde co-treated with alpha-pinene co-treated with Ozone] results in decreased expression of PTPRA mRNA (PMID 32699268)
- [Air Pollutants results in increased abundance of [Acrolein co-treated with methacrylaldehyde co-treated with alpha-pinene co-treated with Ozone]] which results in decreased expression of PTPRA mRNA (PMID 32699268)
- [Acrolein co-treated with methacrylaldehyde co-treated with alpha-pinene co-treated with Ozone] results in increased oxidation of PTPRF mRNA (PMID 32699268)
- [Air Pollutants results in increased abundance of [Acrolein co-treated with methacrylaldehyde co-treated with alpha-pinene co-treated with Ozone]] which results in increased oxidation of PTPRF mRNA (PMID 32699268)
- [Acrolein co-treated with methacrylaldehyde co-treated with alpha-pinene co-treated with Ozone] results in decreased expression of and results in increased oxidation of PTPRK mRNA (PMID 32699268)
- [Acrolein co-treated with methacrylaldehyde co-treated with Ozone] results in decreased expression of and results in increased oxidation of PTPRK mRNA (PMID 32845096)
- [Air Pollutants results in increased abundance of [Acrolein co-treated with methacrylaldehyde co-treated with alpha-pinene co-treated with Ozone]] which results in decreased expression of and results in increased oxidation of PTPRK mRNA (PMID 32699268)
- [Acrolein co-treated with methacrylaldehyde co-treated with alpha-pinene co-treated with Ozone] results in decreased expression of PTPRU mRNA (PMID 32699268)
- [Air Pollutants results in increased abundance of [Acrolein co-treated with methacrylaldehyde co-treated with alpha-pinene co-treated with Ozone]] which results in decreased expression of PTPRU mRNA (PMID 32699268)
- [Acrolein co-treated with methacrylaldehyde co-treated with alpha-pinene co-treated with Ozone] results in increased oxidation of PUF60 mRNA (PMID 32699268)
- [Air Pollutants results in increased abundance of [Acrolein co-treated with methacrylaldehyde co-treated with alpha-pinene co-treated with Ozone]] which results in increased oxidation of PUF60 mRNA (PMID 32699268)
- [Acrolein co-treated with methacrylaldehyde co-treated with alpha-pinene co-treated with Ozone] results in increased oxidation of PUS1 mRNA (PMID 32699268)
- [Air Pollutants results in increased abundance of [Acrolein co-treated with methacrylaldehyde co-treated with alpha-pinene co-treated with Ozone]] which results in increased oxidation of PUS1 mRNA (PMID 32699268)
- [Acrolein co-treated with methacrylaldehyde co-treated with alpha-pinene co-treated with Ozone] results in increased oxidation of PUS3 mRNA (PMID 32699268)
- [Air Pollutants results in increased abundance of [Acrolein co-treated with methacrylaldehyde co-treated with alpha-pinene co-treated with Ozone]] which results in increased oxidation of PUS3 mRNA (PMID 32699268)
- [Acrolein co-treated with methacrylaldehyde co-treated with alpha-pinene co-treated with Ozone] results in increased oxidation of PWWP3A mRNA (PMID 32699268)
- [Air Pollutants results in increased abundance of [Acrolein co-treated with methacrylaldehyde co-treated with alpha-pinene co-treated with Ozone]] which results in increased oxidation of PWWP3A mRNA (PMID 32699268)
- [Acrolein co-treated with methacrylaldehyde co-treated with alpha-pinene co-treated with Ozone] results in increased oxidation of PXN mRNA (PMID 32699268)
- [Air Pollutants results in increased abundance of [Acrolein co-treated with methacrylaldehyde co-treated with alpha-pinene co-treated with Ozone]] which results in increased oxidation of PXN mRNA (PMID 32699268)
- [Acrolein co-treated with methacrylaldehyde co-treated with alpha-pinene co-treated with Ozone] results in increased oxidation of PYCR2 mRNA (PMID 32699268)
- [Air Pollutants results in increased abundance of [Acrolein co-treated with methacrylaldehyde co-treated with alpha-pinene co-treated with Ozone]] which results in increased oxidation of PYCR2 mRNA (PMID 32699268)
- [Acrolein co-treated with methacrylaldehyde co-treated with alpha-pinene co-treated with Ozone] results in increased oxidation of PYGO2 mRNA (PMID 32699268)
- [Air Pollutants results in increased abundance of [Acrolein co-treated with methacrylaldehyde co-treated with alpha-pinene co-treated with Ozone]] which results in increased oxidation of PYGO2 mRNA (PMID 32699268)
- [Acrolein co-treated with methacrylaldehyde co-treated with alpha-pinene co-treated with Ozone] results in increased oxidation of PYROXD1 mRNA (PMID 32699268)
- [Air Pollutants results in increased abundance of [Acrolein co-treated with methacrylaldehyde co-treated with alpha-pinene co-treated with Ozone]] which results in increased oxidation of PYROXD1 mRNA (PMID 32699268)
- [Acrolein co-treated with methacrylaldehyde co-treated with alpha-pinene co-treated with Ozone] results in increased expression of and results in increased oxidation of QARS1 mRNA (PMID 32699268)
- [Air Pollutants results in increased abundance of [Acrolein co-treated with methacrylaldehyde co-treated with alpha-pinene co-treated with Ozone]] which results in increased expression of and results in increased oxidation of QARS1 mRNA (PMID 32699268)
- [Acrolein co-treated with methacrylaldehyde co-treated with alpha-pinene co-treated with Ozone] results in increased expression of R3HDM2 mRNA (PMID 32699268)
- [Air Pollutants results in increased abundance of [Acrolein co-treated with methacrylaldehyde co-treated with alpha-pinene co-treated with Ozone]] which results in increased expression of R3HDM2 mRNA (PMID 32699268)
- [Acrolein co-treated with methacrylaldehyde co-treated with alpha-pinene co-treated with Ozone] results in increased oxidation of RAB34 mRNA (PMID 32699268)
- [Acrolein co-treated with methacrylaldehyde co-treated with Ozone] results in increased oxidation of RAB34 mRNA (PMID 32845096)
- [Air Pollutants results in increased abundance of [Acrolein co-treated with methacrylaldehyde co-treated with alpha-pinene co-treated with Ozone]] which results in increased oxidation of RAB34 mRNA (PMID 32699268)
